Gut Microbiota: the Emerging Link to Lung Homeostasis and Disease
Gut Microbiota: the Emerging Link to Lung Homeostasis and Disease. An Zhou, et al. J Bacteriol. 2021 Feb;203(4):e00454-20. PMC7847545, F1

The gut-lung axis. The cross talk between the gut microbiota and lungs can be mediated by the microbiota and its products as well as immune cells, and the gut-lung axis can be divided in two directions. For instance, gut segmented filamentous bacteria (SFBs), commensal gut microbiota constituents colonizing the ileum, can activate the Th17 signaling pathway, which modulates memory B cells in the lungs and the response to lung autoimmune manifestations and pulmonary fungal infections. In addition, metabolites from the gut microbiota, such as SCFAs, can stimulate and promote the differentiation of T cells, which supports anti-inflammatory and immunomodulatory actions in the lungs. In addition, the gut microbiota enters the intestinal mucosa and may be phagocytosed by antigen-presenting cells (APCs), such as DCs and macrophages. APCs transfer to the lungs, stimulate T cells, and induce the immune response in the lungs. On the other hand, the lung microbiota exhibits similar effects and influences the immune system and homeostasis of the gut through the gut-lung axis.
